Dipeptide ABC transporter complex
Organism: Escherichia coli K-12
Complex Portal accession: CPX-4321
Also called: Stationary phase-induced dipeptide permease complex; DdpABCDF complex; yddOPQRS complex
Assembly: Heteropentamer

D,D-dipeptide transporter that imports D-alanyl-D-alanine for use as an energy source under starvation conditions, ensuring that this is a a component of peptidoglycan that can be recycled by the cell. Member of the ATP-binding cassette (ABC) superfamily of transporters, prokaryote-type (PK-type) subfamily. Thought to have evolved from the general dipeptide (Dpp) transporter complex (CPX-4345),

Properties: ATP-binding cassette (ABC) transporters are integral membrane proteins that actively transport molecules across the lipid membrane against a concentration gradient, using the energy derived from the hydrolysis of ATP. ABC transporters are composed of two transmembrane domains (TMDs) which are the integral membrane proteins and two nucleotide binding domain (NBDs) proteins associated with the TMDs on one side of the membrane. The TMDs form the transport channel and consist of several membrane-spanning alpha-helices. The NBDs bind and hydrolyse ATP. ATP binding induces conformational changes in the NBDs, forcing them into closer contact and forming the characteristic nucleotide sandwich dimer. This then causes a conformational change in the TMDs which results in the opening of the transport channel. The PK-type ABC transporters are importers that require additional periplasmic binding proteins to recruit substrates from the extracellular space and deliver them to the core transporter. Typically each component in PK-type ABC transporters is a separate protein, arising from an individual gene in an operon coding for the complete transporter.

Gene Ontology: ATP-binding cassette (ABC) transporter complex, substrate-binding subunit-containing (GO:0055052); dipeptide transmembrane transporter activity (GO:0071916); dipeptide transport (GO:0042938); peptide binding (GO:0042277); ATPase-coupled transmembrane transporter activity (GO:0042626); ATP binding (GO:0005524); membrane (GO:0016020)

Components:
1. ddpA (Probable D,D-dipeptide-binding periplasmic protein DdpA, UniProt P76128), 1 copy
2. ddpD (Probable D,D-dipeptide transport ATP-binding protein DdpD, UniProt P77268), 1 copy
3. ddpB (Probable D,D-dipeptide transport system permease protein DdpB, UniProt P77308), 1 copy
4. ddpC (Probable D,D-dipeptide transport system permease protein DdpC, UniProt P77463), 1 copy
5. ddpF (Probable D,D-dipeptide transport ATP-binding protein DdpF, UniProt P77622), 1 copy

Ligands: D-alanyl-D-alanine (CHEBI:16576)
Evidence: biological system reconstruction evidence based on inference from background scientific knowledge used in manual assertion (ECO:0005547)
References: PMID 18634750, PMID 21705338